SBML model, repository sybila/biodivine-boolean-models: CD4+ T cell Differentiation

Publication: PMID 22871178

The model includes 38 components and 96 biochemical interactions that regulate the differentiation process of major T cell subtypes, i.e., Th1, Th2, Th17 and iTreg cells. Individual components of the model represent lineage-specifying transcription factors (Tbet, GATA3, RORγt, and Foxp3), STAT proteins, cytokines, their receptors, and other signaling molecules. The extracellular environment is represented in the model by eight cytokines and a (generic) TCR ligand known to play a role in T cell differentiation. PMID: 22871178

Compartments: extracellular; cytosol

Species
- TGFb [extracellular]: symbol S_6; fixed. TGFB1 transforming growth factor beta 1 [ Homo sapiens (human) ] UniProt ID: P01137 Gene Name: TGFB1 NCBI Gene ID: 7040
- TCR [extracellular]: symbol S_9; fixed. TRA T cell receptor alpha locus [ Homo sapiens (human) ] Gene Name: TRA NCBI Gene ID: 6955
- IFNg_e [extracellular]: symbol S_17; fixed. Interferon, gamma [Homo sapiens(human)] UniProt Accession ID: P01579 Gene Name: IFNG NCBI Gene ID: 3458
- IL12 [extracellular]: symbol S_20; fixed. Interleukin 12. Generally produced by monocytes and dendritic cells (promotes development of Th1 cells) Interleukin 12A [Homo sapiens
- IL27 [extracellular]: symbol S_23; fixed. IL27 interleukin 27 [ Homo sapiens (human) ] UniProt ID: Q8NEV9 Gene Name: IL27 NCBI Gene ID: 246778
- IL18 [extracellular]: symbol S_24; fixed. Interleukin 18 [Homo sapiens(human)]
- IL6_e [extracellular]: symbol S_26; fixed. Interleukin 6 (interferon, beta 2) [Homo sapiens(human)] UniProt ID: P05231 Gene Name: IL6 Gene ID: 3569
- IL23 [extracellular]: symbol S_34; fixed. IL23A interleukin 23 subunit alpha [ Homo sapiens (human) ] UniProt ID: Q9NPF7 Gene Name: IL23A NCBI Gene ID: 51561
- IL4_e [extracellular]: symbol S_36; fixed. Interleukin 4 [Homo sapiens (human)] UniProt ID: P05112 Gene Name: IL4 NCBI Gene ID: 3565
- IL4R [cytosol]: symbol S_1; initial 0; levels 0-1. Interleukin 4 receptor [Homo sapiens (human)] UniProt ID: P24394
- IL6R [cytosol]: symbol S_2; initial 0; levels 0-1. Interleukin 6 receptor [Homo sapiens(human)]
- TGFbR [cytosol]: symbol S_3; initial 0; levels 0-1. Transforming growth factor, beta receptor 1 [Homo sapiens (human)]
- IL12R [cytosol]: symbol S_4; initial 0; levels 0-1. Interleukin 12 receptor, beta 1 [Homo sapiens(human)]
- IL23R [cytosol]: symbol S_5; initial 0; levels 0-1. Interleukin 23receptor [Homo sapiens (human)]
- Tbet [cytosol]: symbol S_7; initial 0; levels 0-1. T-box expressed in T cells T-box 21 (TBX21) UniProt Accession ID: Q9UL17
- STAT3 [cytosol]: symbol S_8; initial 0; levels 0-1. signal transducer and activator of transcription 3 (acute-phase response factor) (STAT3) UniProt Accession ID: P40763 Gene Name: STAT3 Gene ID: 6774 signal tra
- RORgt [cytosol]: symbol S_10; initial 0; levels 0-1. RAR-related orphan receptor C [Homo sapiens (human)]
- NFkB [cytosol]: symbol S_11; initial 0; levels 0-1. Nuclear factor of kappa light polypeptide gene enhancer in B-cells 1 [Homo sapiens(human)] UniProt Accession ID: P19838
- IRAK [cytosol]: symbol S_12; initial 0; levels 0-1. Interleukin-1 receptor-associated kinase 1 [Homo sapiens (human)]
- IL2 [cytosol]: symbol S_13; initial 0; levels 0-1. Interleukin 2 [Homo sapiens (human)]
- STAT4 [cytosol]: symbol S_14; initial 0; levels 0-1. Signal transducer and activator of transcription 4 [Homo sapiens(human)]
- STAT5 [cytosol]: symbol S_15; initial 0; levels 0-1. Signal transducer and activator of transcription 5 Gene Name: STAT5 Gene ID: 100135887 The term "stat5" is typically inclusive of the two
- IL21 [cytosol]: symbol S_16; initial 0; levels 0-1
- IL6 [cytosol]: symbol S_18; initial 0; levels 0-1. Interleukin 6 (interferon, beta 2) [Homo sapiens(human)]
- IL2R [cytosol]: symbol S_19; initial 0; levels 0-1. Interleukin 2 receptor [Homo sapiens (human)]
- GATA3 [cytosol]: symbol S_21; initial 0; levels 0-1. GATA binding protein 3 [Homo sapiens(human)] UniProt Accession ID: P23771
- IFNg [cytosol]: symbol S_22; initial 0; levels 0-1. Interferon, gamma [Homo sapiens(human)] UniProt Accession ID: P01579 Gene
- IL17 [cytosol]: symbol S_25; initial 0; levels 0-1. Interleukin 17A [Homo sapiens(human)]
- IL4 [cytosol]: symbol S_27; initial 0; levels 0-1. Interleukin 4 [Homo sapiens (human)]
- STAT1 [cytosol]: symbol S_28; initial 0; levels 0-1. Signal transducer and activator of transcription 1 Uniport ID: P42224 Gene Name: STAT1
- Jak1 [cytosol]: symbol S_29; initial 0; levels 0-1. Janus kinase 1
- Foxp3 [cytosol]: symbol S_30; initial 0; levels 0-1. Forkhead box P3 [Homo sapiens (human)]
- SOCS1 [cytosol]: symbol S_31; initial 0; levels 0-1. Suppressor of cytokine signaling 1 Uniprot ID: O15524 Gene Name: SOCS1
- IL21R [cytosol]: symbol S_32; initial 0; levels 0-1
- IFNgR [cytosol]: symbol S_33; initial 0; levels 0-1. interferon gamma receptor 1 [Homo sapiens
- STAT6 [cytosol]: symbol S_35; initial 0; levels 0-1. Signal transducer and activator of transcription 6, interleukin-4 induced [Homo sapiens(human)]
- NFAT [cytosol]: symbol S_37; initial 0; levels 0-1. Nuclear factor of activated T-cells 5, tonicity-responsive [Homo sapiens (human)]
- IL18R [cytosol]: symbol S_38; initial 0; levels 0-1. Interleukin 18receptor 1 [Homo sapiens (human)]

Logical rules
- IL4R [cytosol]: level 1 if S_36 = 1 or S_27 = 1 and not (S_31 = 1); otherwise 0
   inputs: IL4_e [extracellular] (activates), IL4 [cytosol] (activates), SOCS1 [cytosol] (inhibits)
   IL4 receptor is activated by IL4, and inhibited by SOCS1.
- IL6R [cytosol]: level 1 if S_26 = 1 or S_18 = 1; otherwise 0
   inputs: IL6 [cytosol] (activates), IL6_e [extracellular] (activates)
   IL6 receptor is activated by IL6 [1,2]
- TGFbR [cytosol]: level 1 if S_6 = 1 and S_37 = 1; otherwise 0
   inputs: TGFb [extracellular] (activates), NFAT [cytosol] (activates)
   TGF beta receptor is activated by TGFb. [2]
- IL12R [cytosol]: level 1 if S_14 = 1 and not (S_21 = 1) or S_20 = 1 and S_37 = 1 or S_9 = 1 and not (S_21 = 1) or S_7 = 1; otherwise 0
   inputs: STAT4 [cytosol] (activates), Tbet [cytosol] (activates), TCR [extracellular] (activates), IL12 [extracellular] (activates), GATA3 [cytosol] (inhibits), NFAT [cytosol] (activates)
   IL12 receptor is activated by IL12.
- IL23R [cytosol]: level 1 if S_34 = 1 and S_8 = 1 and not (S_7 = 1) or S_8 = 1; otherwise 0
   inputs: Tbet [cytosol] (inhibits), STAT3 [cytosol] (activates), IL23 [extracellular] (activates)
   IL23 receptor is activated by IL23, and inhibited by T-bet.
- Tbet [cytosol]: level 1 if S_14 = 1 and not (S_10 = 1 or S_30 = 1) or S_7 = 1 and not (S_22 = 1) and not (S_20 = 1) and not (S_10 = 1 or S_30 = 1) or S_28 = 1 and not (S_10 = 1 or S_30 = 1); otherwise 0
   inputs: STAT1 [cytosol] (activates), STAT4 [cytosol] (activates), Tbet [cytosol] (activates), IFNg [cytosol] (inhibits), RORgt [cytosol] (inhibits), IL12 [extracellular] (inhibits), Foxp3 [cytosol] (inhibits)
   Tbet is activated by STAT1 or Tbet. GATA3 inhibits Tbet.
- STAT3 [cytosol]: level 1 if S_5 = 1 or S_32 = 1 or S_2 = 1; otherwise 0
   inputs: IL23R [cytosol] (activates), IL21R [cytosol] (activates), IL6R [cytosol] (activates)
   STAT3 is activated by IL23R or IL6R or IL21R.
- RORgt [cytosol]: level 1 if S_3 = 1 and (S_8 = 1 and S_32 = 1 or S_8 = 1 and S_2 = 1) and not (S_30 = 1 or S_7 = 1 or S_21 = 1); otherwise 0
   inputs: Tbet [cytosol] (inhibits), STAT3 [cytosol] (activates), TGFbR [cytosol] (activates), Foxp3 [cytosol] (inhibits), GATA3 [cytosol] (inhibits), IL21R [cytosol] (activates), IL6R [cytosol] (activates)
   RORgt is activated by TGFR in the presence of IL6- or IL21-activated STAT3, and inhibited by Tbet, GATA3, or Foxp3.
- NFkB [cytosol]: level 1 if S_12 = 1 and not (S_30 = 1); otherwise 0
   inputs: IRAK [cytosol] (activates), Foxp3 [cytosol] (inhibits)
- IRAK [cytosol]: level 1 if S_38 = 1; otherwise 0
   inputs: IL18R [cytosol] (activates)
   IRAK is activated by IL18R
- IL2 [cytosol]: level 1 if S_37 = 1 and S_11 = 1 and not (S_7 = 1); otherwise 0
   inputs: Tbet [cytosol] (inhibits), NFkB [cytosol] (activates), NFAT [cytosol] (activates)
   NFAT and NFkB cooperatively activate IL2.
- STAT4 [cytosol]: level 1 if S_4 = 1 and S_20 = 1 and not (S_21 = 1); otherwise 0
   inputs: IL12 [extracellular] (activates), GATA3 [cytosol] (inhibits), IL12R [cytosol] (activates)
   IL12R activates whereas GATA3 inhibits STAT4.
- STAT5 [cytosol]: level 1 if S_19 = 1; otherwise 0
   inputs: IL2R [cytosol] (activates)
   IL2R activates STAT5.
- IL21 [cytosol]: level 1 if S_8 = 1 and S_37 = 1; otherwise 0
   inputs: STAT3 [cytosol] (activates), NFAT [cytosol] (activates)
   IL21 is upregulated by STAT3.
- IL6 [cytosol]: level 1 if S_10 = 1; otherwise 0
   inputs: RORgt [cytosol] (activates)
   IL6 is activated by RORgt.
- IL2R [cytosol]: level 1 if S_13 = 1 and S_37 = 1; otherwise 0
   inputs: IL2 [cytosol] (activates), NFAT [cytosol] (activates)
   IL2R is activated when ILRalpha is expressed (via NFAT), and the receptor is bound to its ligand, IL2. (Other subunits of the receptor are assumed to be expressed)
- GATA3 [cytosol]: level 1 if S_21 = 1 and not (S_7 = 1) or S_35 = 1 and S_37 = 1 and not (S_10 = 1 or S_7 = 1 or S_30 = 1 or S_6 = 1) or S_15 = 1 and not (S_10 = 1 or S_7 = 1 or S_30 = 1 or S_6 = 1); otherwise 0
   inputs: Tbet [cytosol] (inhibits), RORgt [cytosol] (inhibits), Foxp3 [cytosol] (inhibits), GATA3 [cytosol] (activates), STAT5 [cytosol] (activates), STAT6 [cytosol] (activates), NFAT [cytosol] (activates), TGFb [extracellular] (inhibits)
   GATA3 is activated by STAT6 (and NFAT) or STAT5 or GATA3. GATA3 is inhibited by T-bet, RORgt, TGFb, or Foxp3.
- IFNg [cytosol]: level 1 if S_14 = 1 and S_11 = 1 and S_37 = 1 and not (S_8 = 1 or S_35 = 1) or S_7 = 1 and not (S_8 = 1) or S_11 = 1; otherwise 0
   inputs: STAT4 [cytosol] (activates), Tbet [cytosol] (activates), STAT3 [cytosol] (inhibits), NFkB [cytosol] (activates), STAT6 [cytosol] (inhibits), NFAT [cytosol] (activates)
   IFNg is produced by CD4+ T cells as a result of activation by Tbet (when NFAT is active) or STAT4 (when NFkB and NFAT are active). It is inhibited by STAT3 or STAT6. STAT6 is only dominant over STAT4.
- IL17 [cytosol]: level 1 if S_10 = 1 and not (S_28 = 1) or S_8 = 1 and S_5 = 1 and S_25 = 1 and not (S_15 = 1 or S_28 = 1); otherwise 0
   inputs: IL23R [cytosol] (activates), STAT1 [cytosol] (inhibits), STAT3 [cytosol] (activates), RORgt [cytosol] (activates), IL17 [cytosol] (activates), STAT5 [cytosol] (inhibits)
   ROR gamma t or IL23-activated STAT3 directly regulate TH-17 differentiation. Il17 is inhibited by STAT5, which is dominant over STAT3.
- IL4 [cytosol]: level 1 if S_21 = 1 and S_37 = 1 and not (S_28 = 1); otherwise 0
   inputs: STAT1 [cytosol] (inhibits), GATA3 [cytosol] (activates), NFAT [cytosol] (activates)
   IL4 is activated by GATA3 and NFAT, and inihibited by STAT1.
- STAT1 [cytosol]: level 1 if S_29 = 1 or S_23 = 1 and S_37 = 1; otherwise 0
   inputs: Jak1 [cytosol] (activates), IL27 [extracellular] (activates), NFAT [cytosol] (activates)
   STAT1 is activated by IFNgR OR IFNbR.
- Jak1 [cytosol]: level 1 if S_33 = 1 and not (S_31 = 1); otherwise 0
   inputs: IFNgR [cytosol] (activates), SOCS1 [cytosol] (inhibits)
   Jak1 is activated by IFNgR1.
- Foxp3 [cytosol]: level 1 if S_15 = 1 and not (S_21 = 1 or S_32 = 1 or S_2 = 1 and S_8 = 1) or S_3 = 1 and not (S_21 = 1 or S_32 = 1 or S_2 = 1 and S_8 = 1); otherwise 0
   inputs: STAT3 [cytosol] (inhibits), TGFbR [cytosol] (activates), GATA3 [cytosol] (inhibits), IL21R [cytosol] (inhibits), IL6R [cytosol] (inhibits), STAT5 [cytosol] (activates)
   Foxp3 is activate by STAT5, TGFbR, or Foxp3. It is inhibited by IL21R, IL6R (via STAT3), or GATA3. (Negative regulation is dominant over positive regulation)
- SOCS1 [cytosol]: level 1 if S_7 = 1 or S_28 = 1; otherwise 0
   inputs: STAT1 [cytosol] (activates), Tbet [cytosol] (activates)
   STAT1 or Tbet can activate SOCS1
- IL21R [cytosol]: level 1 if S_16 = 1; otherwise 0
   inputs: IL21 [cytosol] (activates)
   IL21R is activated by IL21.
- IFNgR [cytosol]: level 1 if S_17 = 1 and S_37 = 1 or S_22 = 1 and S_37 = 1; otherwise 0
   inputs: IFNg [cytosol] (activates), IFNg_e [extracellular] (activates), NFAT [cytosol] (activates)
   IFNg receptor is activated by IFNg.
- STAT6 [cytosol]: level 1 if S_1 = 1 and not (S_31 = 1 or S_22 = 1); otherwise 0
   inputs: IL4R [cytosol] (activates), IFNg [cytosol] (inhibits), SOCS1 [cytosol] (inhibits)
   STAT6 is activated by IL4, and inhibited by SOCS1 or IFNg.
- NFAT [cytosol]: level 1 if S_9 = 1 and not (S_30 = 1); otherwise 0
   inputs: TCR [extracellular] (activates), Foxp3 [cytosol] (inhibits)
   TCR activates, and Foxp3 inhibits NFAT.
- IL18R [cytosol]: level 1 if S_24 = 1 and S_20 = 1 and not (S_35 = 1); otherwise 0
   inputs: IL12 [extracellular] (activates), IL18 [extracellular] (activates), STAT6 [cytosol] (inhibits)
   IL18R is activated by IL18 and IL12, and inhibited by STAT6